superpathway of Clostridium acetobutylicum solventogenic fermentation

Source: MetaCyc pathway diagram

Identifier: PWY-6594

Processes:
1. NAD+ + ethanol <=> acetaldehyde + NADH + H+
   catalysed by: alcohol dehydrogenase III; alcohol dehydrogenase (inhibited by pyrazole); EutG; UDPGDH; AdhE; 133318 [chloroplast]; Adh; alcohol dehydrogenase I; FadH (needs or is activated by Zn2+) (inhibited by EDTA); alcohol dehydrogenase II; alcohol dehydrogenase; alcohol dehydrogenase 2 (inhibited by 4-methylpyrazole, N-isopropylformamide, a sulfoxide); alcohol dehydrogenase V; AdhP (inhibited by 4-methylpyrazole, pyrazole); FurX
2. acetaldehyde + NAD+ + coenzyme A <=> H+ + acetyl-CoA + NADH
   catalysed by: CmtH; AdhE (needs or is activated by a thiol, NAD+, 3-pyridinecarboxaldehyde adenine dinucleotide, Fe2+) (inhibited by ADP-D-ribose, guaiacol, benzaldehyde, AMP); 133318 [chloroplast]; TodI; MhpF; DmpF; EutE; AdhE; aldehyde dehydrogenase; acetaldehyde dehydrogenase
3. pyruvate + coenzyme A + 2 an oxidized ferredoxin [iron-sulfur] cluster <=> CO2 + acetyl-CoA + 2 a reduced ferredoxin [iron-sulfur] cluster + H+
   catalysed by: pyruvate:ferredoxin oxidoreductase; PfoA (needs or is activated by a [4Fe-4S] iron-sulfur cluster, thiamine diphosphate) (inhibited by acetyl-CoA); pyruvate-ferredoxin oxidoreductase; pyruvate:ferredoxin oxidoreductase (PorC, PorB, PorA, PorD) (needs or is activated by a [2Fe-2S] iron-sulfur cluster, thiamine diphosphate, a [4Fe-4S] iron-sulfur cluster) (inhibited by nitrite); pyruvate synthase (PorA, PorC, PorD, PorB); pyruvate decarboxylase / pyruvate ferredoxin oxidoreductase (PorG, PorB, PorA, PorD); PfoA (needs or is activated by thiamine diphosphate) (inhibited by coenzyme A); OFOR (2-oxoacid:ferredoxin oxidoreductase β subunit, 2-oxoacid:ferredoxin oxidoreductase α subunit); pyruvate synthase; pyruvate:ferredoxin oxidoreductase (β subunit, α subunit) (needs or is activated by a [4Fe-4S] iron-sulfur cluster, thiamine diphosphate) (inhibited by coenzyme A); pyruvate synthase (PorD, PorA, PorC, PorB); Cre11.g473950.t1.1; pyruvate:ferredoxin oxidoreductase (PorB, PorE, PorA, PorG, PorD)
4. acetoacetate + acetyl-CoA <=> acetoacetyl-CoA + acetate
   catalysed by: butyrate--acetoacetate CoA-transferase (CtfB, CtfA) (inhibited by propan-1-ol, butan-2-one, acetoacetate, butan-1-ol, coenzyme A, butanoyl-CoA, acetyl-CoA, acetone, pyruvate); acetoacetyl-CoA transferase (AtoD, AtoA) (inhibited by p-chloromercuribenzoate, acetyl-CoA, coenzyme A)
5. acetoacetate + butanoyl-CoA => acetoacetyl-CoA + butanoate
   catalysed by: butyryl-CoA:acetoacetate CoA-transferase (butyryl-CoA:acetoacetate CoA-transferase α subunit, butyryl-CoA:acetoacetate CoA-transferase β subunit); butyryl-CoA:acetoacetate CoA-transferase
6. 2 acetyl-CoA <=> coenzyme A + acetoacetyl-CoA
   catalysed by: PhbA; acetoacetyl-CoA thiolase; MvaE (inhibited by coenzyme A); acetyl-CoA C-acetyltransferase; Erg10; BktB; mitochondrial acetyl-CoA acetyltransferase (needs or is activated by K+ [mitochondrial matrix], Na+ [mitochondrial matrix]); Thl (inhibited by 5,5'-dithio-bis-2-nitrobenzoate, ATP, iodoacetamide, butanoyl-CoA, coenzyme A); acetyl-CoA acetyltransferase; AtoB (inhibited by acetoacetyl-CoA); PhaA; cytosolic acetyl-CoA acetyltransferase
7. NADH + acetoacetyl-CoA + H+ => (S)-3-hydroxybutanoyl-CoA + NAD+
   catalysed by: Hbd; crotonyl-CoA hydratase/(S)-3-hydroxybutyryl-CoA dehydrogenase; MdpX
8. (S)-3-hydroxybutanoyl-CoA <=> H2O + crotonyl-CoA
   catalysed by: Ech; crotonyl-CoA hydratase/(S)-3-hydroxybutyryl-CoA dehydrogenase; crotonase; enoyl-CoA hydratase; Crt (inhibited by crotonyl-CoA)
9. crotonyl-CoA + a reduced electron-transfer flavoprotein <=> butanoyl-CoA + an oxidized electron-transfer flavoprotein + H+
   catalysed by: Bcd; butyryl-CoA dehydrogenase; SCAD
10. NAD(P)H + H+ + butanoyl-CoA <=> butan-1-al + coenzyme A + NAD(P)+
   catalysed by: P0035; AdhE
11. H+ + butan-1-al + NADH <=> butan-1-ol + NAD+
   catalysed by: BdhB; AdhE; P0035; YLL056C (inhibited by Zn2+, Cu2+, Ni2+); BdhA (needs or is activated by Zn2+) (inhibited by acetyl-CoA, coenzyme A, (S)-NADHX, o-phenanthroline, butan-1-ol, 4,7-phenanthroline, ATP, butanoyl-CoA)
12. butan-1-al + H+ + NADPH <=> butan-1-ol + NADP+
   catalysed by: aldehyde reductase; aldo-keto reductase family 4 member C9 [chloroplast]; aldehyde reductase (chloroplastic) [chloroplast]; NADPH-dependent butanol dehydrogenas; aldehyde reductase (chloroplastic)
13. H+ + acetoacetate => acetone + CO2
   catalysed by: Adc (inhibited by 5-nitrosalicylaldehyde, p-chloromercuriphenylsulfonate, acetylpyruvate, hydrogen cyanide, acetonylphosphonate, 2,4-dinitrophenyl propanoate, acetylacetone, borohydride, 2-oxopropane sulfonate, dodecyl sulfate, benzoylacetone); acetoacetate decarboxylase
